MNXR186721: reaction in the MetaNetX namespace

Reaction: 4-(L-Alanin-3-yl)-2-hydroxy-cis,cis-muconate 6-semialdehyde + Acceptor = a reduced two electron carrier + Stizolobic acid
Not balanced or not checked.

The same reaction in each source database:
- ModelSEED rxn46165: 4-(L-Alanin-3-yl)-2-hydroxy-cis,cis-muconate 6-semialdehyde + Acceptor = Stizolobate + Donor-H2
